Curated chemical-gene interactions, Comparative Toxicogenomics Database
Organism: Mus musculus

The compound results in increased expression of mRNA:
- Col1a1, Col3a1, Postn (PMID 33746155)

The compound results in increased expression of protein:
- Nox4, Postn (PMID 33746155)

Interactions in context:
- ACE2 protein affects the abundance of the compound (PMID 27649628)
- [ACE2 protein affects the abundance of Angiotensin I] which affects the abundance of the compound (PMID 27649628)
- [Lisinopril affects the metabolism of AGT protein] which results in decreased abundance of the compound (PMID 27649628)
- NFE2L2 protein affects the reaction [the compound results in increased expression of COL1A1 mRNA] (PMID 33746155)
- NFE2L2 protein affects the reaction [the compound results in increased expression of NOX4 protein] (PMID 33746155)
- NR1I2 protein affects the susceptibility to the compound (PMID 33746155)

Effects on cell and tissue processes:
- the compound results in increased collagen fibril organization, in Heart Atria (PMID 33746155)
- NR1I2 protein affects the reaction [the compound results in increased collagen fibril organization], in Heart Atria (PMID 33746155)
- the compound results in increased negative regulation of oxidative phosphorylation, in Myocytes, Cardiac (PMID 37269933)
- celastrol methyl ester inhibits the reaction [the compound results in increased negative regulation of oxidative phosphorylation], in Myocytes, Cardiac (PMID 37269933)

Compound: Angiotensin II (MeSH D000804)
